SBML model, repository sybila/biodivine-lib-param-bn: Signaling Pathway for Butanol Production in Clostridium beijerinckii NRRL B-598

Publication: PMID 30718562, PMID 29843608

Compartments: extracellular; cytosol

Species
- aad: symbol S_12; in extracellular; fixed. A gene coding for an aldehyde/alcohol dehydrogenase in C. acetobutylicum! (in C. beijerinckii is missing -> activates ethanol production?) see Molecular characterization of an aldehyde/alcohol dehydrogenase gene from Clostridium acetobutylicum ATCC 824: https://www.ncbi.nlm.nih.gov/pmc/articles/PMC205125/
- NAD(P)H: symbol S_21; in extracellular; fixed
- PTS: symbol S_26; in extracellular; fixed. PTS converts carbohydrates into phosphoesters; containing genes: ptsI, ptsH, hprK, manIIAB, manIIC (X276_23240, X276_02985), manIID (X276_23235, X276_02990), manIIB, manIIA
- spoIIE: symbol S_33; in extracellular; fixed
- phosphorylation: symbol S_35; in extracellular; fixed
- NADH: symbol S_43; in extracellular; fixed
- sigA: symbol S_53; in extracellular; fixed. σ factor; family sigma 70; GenBank locus tag in reference sequence NZ_CP011966.2: X276_22455
- glucose: symbol S_57; in extracellular; fixed
- bcd: symbol S_1; in cytosol; initial 0; levels 0-1. butyryl-CoA dehydrogenase; K00248 ; KEGG: Cbei_0322
- lactate: symbol S_2; in cytosol; initial 0; levels 0-1. Lactate production occurs only when ferredoxin and hydrogenase level is reduced
- adhB: symbol S_3; in cytosol; initial 0; levels 0-1. alcohol dehydrogenase B; KEGG: Cbei_1722
- 3-hydroxybutyryl-CoA: symbol S_4; in cytosol; initial 0; levels 0-1
- pfo: symbol S_5; in cytosol; initial 0; levels 0-1
- pta: symbol S_6; in cytosol; initial 0; levels 0-1. Phosphate acetyltransferase; X276_20710; Cbei_1164
- butyric acid: symbol S_7; in cytosol; initial 0; levels 0-1
- acetyl-p: symbol S_8; in cytosol; initial 0; levels 0-1
- lactic acid: symbol S_9; in cytosol; initial 0; levels 0-1
- hbd: symbol S_10; in cytosol; initial 0; levels 0-1. 3-hydroxybutyryl-CoA dehydrogenase; K00074; KEGG: Cbei_0325
- ctfB: symbol S_11; in cytosol; initial 0; levels 0-1. scoB; CoA transferase subunit B; part of the sol operon; K01029; KEGG: Cbei_3834, Cbei_2653
- bdhAB: symbol S_13; in cytosol; initial 0; levels 0-1. butanol dehydrogenase; K00100 Source: https://www.genome.jp/kegg-bin/show_pathway?org_name=cbe&mapno=00650&mapscale=1.0&show_description=hide
- spo0A: symbol S_14; in cytosol; initial 0; levels 0-1. sporulation stage 0 transcription factor. GenBank locus tag in reference sequence NZ_CP011966.2: X276_RS08400
- buk1: symbol S_15; in cytosol; initial 0; levels 0-1. Butyrate (acid) producer. GenBank locus tag in reference sequence NZ_CP011966.2: X276_RS01200; KEGG: Cbei_0204, Cbei_4006, Cbei_4609
- sigF: symbol S_16; in cytosol; initial 0; levels 0-1. sporulation sigma factor SigF; GenBank locus tag in reference sequence NZ_CP011966.2: X276_22650
- spoIIAB+p: symbol S_17; in cytosol; initial 0; levels 0-1
- adhA: symbol S_18; in cytosol; initial 0; levels 0-1. alcohol dehydrogenase A; KEGG: Cbei_2181
- sigK: symbol S_19; in cytosol; initial 0; levels 0-1. GenBank locus tag in reference sequence NZ_CP011966.2: X276_20950
- butyryl-p: symbol S_20; in cytosol; initial 0; levels 0-1. Butyryl phosphate
- sigG: symbol S_22; in cytosol; initial 0; levels 0-1. GenBank locus tag in reference sequence NZ_CP011966.2: X276_20920
- ptb: symbol S_23; in cytosol; initial 0; levels 0-1. phosphate butyryltransferase; GenBank locus tag in reference sequence NZ_CP011966.2: X276_25645; Cbei_4899
- acetyl-CoA: symbol S_24; in cytosol; initial 0; levels 0-1
- glucose + PTS: symbol S_25; in cytosol; initial 0; levels 0-1
- butanal: symbol S_27; in cytosol; initial 0; levels 0-1. Butyralaldehyde
- acetate: symbol S_28; in cytosol; initial 0; levels 0-1. https://biocyc.org/META/NEW-IMAGE?type=PATHWAY&object=PWY-6594
- gap-pgk-tpi-pgm- X276_23705-eno: symbol S_29; in cytosol; initial 0; levels 0-1; fixed. Genes for the enzymes involved in the subsequent C-3 part of glycolysis
- ald: symbol S_30; in cytosol; initial 0; levels 0-1. aldehyde dehydrogenase, butanol (solvent) producer; part of the sol operon. GenBank locus tag in reference sequence NZ_CP011966.2: X276_RS20360; KEGG: Cbei_3832; key enzyme in the formation of butyraldehyde from butyryl-CoA; corresponding to adhE1 in C. acetobutylicum
- pyk: symbol S_31; in cytosol; initial 0; levels 0-1. pyruvate kinase; X276_01375
- acetic acid: symbol S_32; in cytosol; initial 0; levels 0-1
- acetaldehyde: symbol S_34; in cytosol; initial 0; levels 0-1
- acetoacetate: symbol S_36; in cytosol; initial 0; levels 0-1
- crt: symbol S_37; in cytosol; initial 0; levels 0-1. enoyl-CoA hydratase; K01715; KEGG: Cbei_0322
- acetone: symbol S_38; in cytosol; initial 0; levels 0-1
- butyryl-CoA: symbol S_39; in cytosol; initial 0; levels 0-1. butanoyl-CoA
- crotonoyl-CoA: symbol S_40; in cytosol; initial 0; levels 0-1
- butyrate: symbol S_41; in cytosol; initial 0; levels 0-1. n-butanoate https://biocyc.org/META/NEW-IMAGE?type=PATHWAY&object=PWY-6594
- pgi: symbol S_42; in cytosol; initial 0; levels 0-1; fixed. Gene encodes a member of the glucose phosphate isomerase protein family. X276_25070
- Rnf: symbol S_44; in cytosol; initial 0; levels 0-1; fixed. complex of genes: X276_14415, 14410, 14405, 14400, 14395, 14390, 14385
- sigH: symbol S_45; in cytosol; initial 0; levels 0-1
- ack: symbol S_46; in cytosol; initial 0; levels 0-1. acetate kinase; X276_20705; Cbei_1165
- spo0A+p: symbol S_47; in cytosol; initial 0; levels 0-1. phosphorylated sporulation stage 0 transcription factor.
- EtfAB: symbol S_48; in cytosol; initial 0; levels 0-1. electron-transferring flavoprotein complex
- spoIIAA: symbol S_49; in cytosol; initial 0; levels 0-1. GenBank locus tag in reference sequence NZ_CP011966.2: X276_22660 spoIIAA is dephophorylated by SPOIIAB -> unfunction; spoIIE phosphorylates spoIIAA and spoIIAA inactivated spoIIAB
- spoIIAA+p: symbol S_50; in cytosol; initial 0; levels 0-1. phosphorylaion spoIIA by spoIIAB
- AbrB: symbol S_51; in cytosol; initial 0; levels 0-1. GenBank locus tag in reference sequence NZ_CP011966.2: X276_01205
- sporulation: symbol S_52; in cytosol; initial 0; levels 0-1
- sigE: symbol S_54; in cytosol; initial 0; levels 0-1. sporulation sigma factor SigE
- pfk: symbol S_55; in cytosol; initial 0; levels 0-1; fixed. 6-phosphofructokinase; X276_01370
- acetoacetyl-CoA: symbol S_56; in cytosol; initial 0; levels 0-1
- thlA: symbol S_58; in cytosol; initial 0; levels 0-1. thiolase, acetyl-CoA acetyltransferase; K00626; KEGG: Cbei_0411
- fba: symbol S_59; in cytosol; initial 0; levels 0-1; fixed. fructose bisphosphate aldolase; X276_17335 and X276_11155; KEGG: Cbei_1903
- adc: symbol S_60; in cytosol; initial 0; levels 0-1. acetoacetate decarboxylase; part of the sol operon; KEGG: Cbei_3835
- ethanol: symbol S_61; in cytosol; initial 0; levels 0-1
- cell membrane: symbol S_62; in cytosol; initial 0; levels 0-1. It seemed that butanol could disrupt fluidity and function of the cell membrane. Destroyed cell membrane causes cell death
- butanol: symbol S_63; in cytosol; initial 0; levels 0-1
- spoIIAB: symbol S_64; in cytosol; initial 0; levels 0-1. anti-sigma F factor; Cbei_0813; GenBank locus tag in reference sequence NZ_CP011966.2: X276_22655
- ctfA: symbol S_65; in cytosol; initial 0; levels 0-1. CoA transferase subunit A; part of the sol operon; KEGG: Cbei_3833, Cbei_2654
- pyruvate: symbol S_66; in cytosol; initial 0; levels 0-1. Pyruvate is the product of glucose. Solvents (ABE) inhibit glucose uptake (due to the restriction of CellCollective inhibition of pyruvate instead of glucose)

Logical rules
- bcd: level 1 if not (S_52 = 1 or S_47 = 1); otherwise 0
   inputs: spo0A+p (inhibits), sporulation (inhibits)
- lactate: level 1 if S_66 = 1 and not (S_5 = 1); otherwise 0
   inputs: pfo (inhibits), pyruvate (activates)
- adhB: level 1 if S_47 = 1; otherwise 0
   inputs: spo0A+p (activates)
- 3-hydroxybutyryl-CoA: level 1 if S_37 = 1 or S_10 = 1 or S_56 = 1; otherwise 0
   inputs: hbd (activates), crt (activates), acetoacetyl-CoA (activates)
- pfo: level 1 if S_44 = 1; otherwise 0
   inputs: EtfAB (inhibits), Rnf (activates)
- pta: level 1 if not (S_52 = 1 or S_47 = 1); otherwise 0
   inputs: spo0A+p (inhibits), sporulation (inhibits)
- butyric acid: level 1 if S_20 = 1 and S_41 = 1 and not (S_52 = 1); otherwise 0
   inputs: sporulation (inhibits), butyryl-p (activates), butyrate (activates)
- acetyl-p: level 1 if S_24 = 1; otherwise 0
   inputs: acetyl-CoA (activates)
- lactic acid: level 1 if S_2 = 1 and not (S_52 = 1); otherwise 0
   inputs: lactate (activates), sporulation (inhibits)
- hbd: level 1 if not (S_47 = 1 or S_52 = 1); otherwise 0
   inputs: spo0A+p (inhibits), sporulation (inhibits)
- ctfB: level 1 if S_47 = 1; otherwise 0
   inputs: spo0A+p (activates)
- bdhAB: level 1 if S_47 = 1; otherwise 0
   inputs: spo0A+p (activates)
- spo0A: level 1 if S_19 = 1 or S_47 = 1; otherwise 0
   inputs: sigK (activates), spo0A+p (activates)
- buk1: level 1 if not (S_47 = 1 or S_52 = 1); otherwise 0
   inputs: spo0A+p (inhibits), sporulation (inhibits)
- sigF: level 1 if S_33 = 1 and not (S_64 = 1 and not (S_33 = 1)) or S_45 = 1 and not (S_64 = 1 and not (S_33 = 1)); otherwise 0
   inputs: spoIIE (dual effect), sigH (activates), spoIIAB (inhibits)
- spoIIAB+p: level 1 if S_64 = 1 and S_35 = 1 or S_35 = 1 and S_64 = 1; otherwise 0
   inputs: phosphorylation (activates), spoIIAB (activates)
- adhA: level 1 if S_47 = 1; otherwise 0
   inputs: spo0A+p (activates)
- sigK: level 1 if S_22 = 1; otherwise 0
   inputs: sigG (activates)
- butyryl-p: level 1 if S_39 = 1; otherwise 0
   inputs: butyryl-CoA (activates)
- sigG: level 1 if S_54 = 1; otherwise 0
   inputs: sigE (activates)
- ptb: level 1 if not (S_52 = 1 or S_47 = 1); otherwise 0
   inputs: spo0A+p (inhibits), sporulation (inhibits)
- acetyl-CoA: level 1 if S_66 = 1 or S_58 = 1 or S_28 = 1 and S_56 = 1 or S_5 = 1; otherwise 0
   inputs: pfo (activates), thlA (activates), pyruvate (activates), acetate (activates), acetoacetyl-CoA (activates)
- glucose + PTS: level 1 if S_26 = 1 and S_62 = 1 and S_57 = 1 and not (S_52 = 1 and not (S_62 = 1)) or S_57 = 1 and S_62 = 1 and S_26 = 1 and not (S_52 = 1 and not (S_62 = 1)); otherwise 0
   inputs: cell membrane (dual effect), glucose (activates), PTS (activates), sporulation (inhibits)
- butanal: level 1 if S_30 = 1 or S_13 = 1 or S_39 = 1; otherwise 0
   inputs: ald (activates), butyryl-CoA (activates), bdhAB (activates)
- acetate: level 1 if S_25 = 1 and S_38 = 1 or S_46 = 1 or S_6 = 1 and S_38 = 1; otherwise 0
   inputs: ack (activates), glucose + PTS (activates), pta (activates), acetone (activates)
- ald: level 1 if S_19 = 1 or S_47 = 1; otherwise 0
   inputs: sigK (activates), spo0A+p (activates)
- pyk: level 1 if S_55 = 1; otherwise 0
   inputs: pfk (activates)
- acetic acid: level 1 if S_8 = 1 and S_28 = 1 and not (S_52 = 1); otherwise 0
   inputs: acetyl-p (activates), sporulation (inhibits), acetate (activates)
- acetaldehyde: level 1 if S_24 = 1 or S_30 = 1; otherwise 0
   inputs: ald (activates), acetyl-CoA (activates)
- acetoacetate: level 1 if S_11 = 1 or S_56 = 1 or S_65 = 1; otherwise 0
   inputs: ctfA (activates), ctfB (activates), acetoacetyl-CoA (activates)
- crt: level 1 if not (S_52 = 1 or S_47 = 1); otherwise 0
   inputs: spo0A+p (inhibits), sporulation (inhibits)
- acetone: level 1 if S_60 = 1 and not (S_52 = 1) or S_36 = 1 and not (S_52 = 1); otherwise 0
   inputs: adc (activates), sporulation (inhibits), acetoacetate (activates)
- butyryl-CoA: level 1 if S_41 = 1 and S_56 = 1 or S_30 = 1 or S_48 = 1 or S_40 = 1 or S_1 = 1; otherwise 0
   inputs: ald (activates), crotonoyl-CoA (activates), EtfAB (activates), butyrate (activates), acetoacetyl-CoA (activates), bcd (activates)
- crotonoyl-CoA: level 1 if S_4 = 1 or S_37 = 1 or S_5 = 1; otherwise 0
   inputs: pfo (activates), 3-hydroxybutyryl-CoA (activates), crt (activates)
- butyrate: level 1 if S_15 = 1 and not (S_41 = 1) or S_23 = 1 and not (S_41 = 1) or S_25 = 1 and not (S_41 = 1); otherwise 0
   inputs: glucose + PTS (activates), ptb (activates), buk1 (activates), butyrate (inhibits)
- sigH: level 1 if S_53 = 1; otherwise 0
   inputs: sigA (activates), AbrB (inhibits)
- ack: level 1 if not (S_47 = 1 or S_52 = 1); otherwise 0
   inputs: spo0A+p (inhibits), sporulation (inhibits)
- spo0A+p: level 1 if S_14 = 1 and S_35 = 1 and not (S_52 = 1) or S_53 = 1 and S_35 = 1 and S_14 = 1 and not (S_52 = 1) or S_35 = 1 and S_14 = 1 and not (S_52 = 1); otherwise 0
   inputs: phosphorylation (activates), sigA (activates), sporulation (inhibits), spo0A (activates)
- EtfAB: level 1 if S_43 = 1; otherwise 0
   inputs: NADH (activates)
- spoIIAA: level 1 if S_33 = 1 or S_47 = 1 and S_45 = 1; otherwise 0
   inputs: spo0A+p (activates), spoIIE (activates), sigH (activates)
- spoIIAA+p: level 1 if S_64 = 1 and S_49 = 1; otherwise 0
   inputs: spoIIAB (activates), spoIIAA (activates)
- AbrB: level 1 if not (S_47 = 1); otherwise 0
   inputs: spo0A+p (inhibits)
- sporulation: level 1 if S_47 = 1 and not (S_62 = 1) or S_54 = 1 and S_53 = 1 and not (S_62 = 1) or S_19 = 1 and not (S_62 = 1) and S_53 = 1 or S_45 = 1 and not (S_62 = 1) or S_22 = 1 and S_53 = 1 and not (S_62 = 1); otherwise 0
   inputs: sigA (activates), sigK (activates), spo0A+p (activates), cell membrane (inhibits), sigH (activates), sigE (activates), sigG (activates)
- sigE: level 1 if S_47 = 1 or S_16 = 1; otherwise 0
   inputs: spo0A+p (activates), sigF (activates)
- acetoacetyl-CoA: level 1 if S_58 = 1 or S_24 = 1 or S_10 = 1 or S_11 = 1; otherwise 0
   inputs: hbd (activates), thlA (activates), acetyl-CoA (activates), ctfB (activates)
- thlA: level 1 if S_47 = 1; otherwise 0
   inputs: spo0A+p (activates), butyryl-CoA (inhibits)
- adc: level 1 if S_47 = 1; otherwise 0
   inputs: spo0A+p (activates)
- ethanol: level 1 if S_18 = 1 and S_12 = 1 and not (S_52 = 1) or S_34 = 1 and S_12 = 1 and not (S_52 = 1) or S_3 = 1 and S_12 = 1 and not (S_52 = 1); otherwise 0
   inputs: acetaldehyde (activates), adhB (activates), sporulation (inhibits), aad (activates), adhA (activates)
- cell membrane: level 1 if S_57 = 1 and not (S_63 = 1 or S_38 = 1 or S_61 = 1) or S_41 = 1 and not (S_38 = 1 or S_61 = 1); otherwise 0
   inputs: ethanol (inhibits), glucose (activates), butanol (inhibits), butyrate (activates), acetone (inhibits)
- butanol: level 1 if S_27 = 1 and not (S_52 = 1) or S_18 = 1 and not (S_52 = 1) or S_21 = 1 and not (S_52 = 1) or S_13 = 1 and not (S_52 = 1) or S_3 = 1 and not (S_52 = 1); otherwise 0
   inputs: NAD(P)H (activates), adhB (activates), bdhAB (activates), sporulation (inhibits), butanal (activates), adhA (activates)
- spoIIAB: level 1 if S_47 = 1 and S_45 = 1 and not (S_49 = 1 and S_33 = 1); otherwise 0
   inputs: spo0A+p (activates), spoIIE (activates), sigH (activates), spoIIAA (inhibits)
- ctfA: level 1 if S_47 = 1; otherwise 0
   inputs: spo0A+p (activates)
- pyruvate: level 1 if S_31 = 1 or S_25 = 1 or S_29 = 1 or S_42 = 1 or S_59 = 1; otherwise 0
   inputs: gap-pgk-tpi-pgm- X276_23705-eno (activates), glucose + PTS (activates), pgi (activates), pyk (activates), fba (activates)